# hsa-miR-6817-3p

Organism: Homo sapiens
Source: miRTarBase
Content: experimentally tested microRNA to target interactions; genes are those of the organism named

Weak evidence from HITS-CLIP, PMID 19536157 (43):
PPP1R3E, ACVRL1, B4GALNT3, ZFP30, PSG4, RNF8, OSTM1, GJB1, KLF2, THBS2, VNN3P, SACK1F, PALM, GYS1, LSM10, NLN, TRIM66, NPVF, MACC1, AP5M1, VMP1, SLC35F2, CMC4, DGCR6L, ZNF292,
RHOH, ATP2B1, LHX5, JADE3, SNRK, TTLL11, CMKLR1, PURA, PKHD1, SMIM14, DIP2A, CBLB, MPPE1, TMEM196, GALR1, PPP6R1, ANKRD18A, CCBE1

Weak evidence from HITS-CLIP, PMID 21572407 (1):
LDHAL6A

Weak evidence from HITS-CLIP, PMID 23313552 (4):
- REL (REL proto-oncogene, NF-kB subunit)
- RPP25 (ribonuclease P/MRP subunit p25)
- SKIL (SKI like proto-oncogene)
- ZNF185 (zinc finger protein 185 with LIM domain)

Weak evidence from HITS-CLIP, PMID 23824327 (228):
DHTKD1 TBL2 MYO1F CADM2 LIMCH1 RWDD1 OR6A2 TGFA CD200 CST3 WDR70 WDR77 ZDHHC9 PTGDR2 WNT4 NRN1 STARD7 VPS18 SLCO5A1 CCR5 NHERF2 CD86 HOXB5 USP32 PLA2G7
MMAB LRRC40 PIP4P2 ENTPD5 PLSCR1 PDE3A RFT1 FAM110A IFI44L KANSL1 FOXL1 PLCL1 MAGEB4 TMEM151B PRDM10 HIP1 CABP7 CDH8 ATP9A KCNJ6 AICDA ADPRH GPX8 CACNG8 CABP4
FBXL20 SCN2B VPS13D GOSR2 ZCCHC2 GK5 ZNF557 RAB17 SETBP1 SEPTIN3 AIFM2 LTF AGPAT1 PITPNM3 ZDHHC22 PROM1 SLC35B3 TSKU SCO1 OLIG3 SS18 VAMP8 TADA2A GDE1 TSC1
HSPA6 C1R PALM2AKAP2 LSAMP TAB1 PARD3B LEAP2 SORCS2 TTF2 SLC41A2 FREM2 SLC27A4 RANGAP1 PCDH17 GJD2 NLGN4X MTFR1L MYORG UBE2H KIAA0408 STAT5A RAB8A LRRTM2 RCAN1 GABRG2
MGRN1 BSND KCNK6 AS3MT ABCF3 DEPP1 CYLD KLHL12 WDR59 ASCL1 GRID1 ASAH2B SIGLEC15 NFKBID MICA QNG1 HRK RBM20 CALCOCO2 GIN1 ANKRD28 HHAT SERPINA3 A4GALT PLXNA4
PLEKHA6 CCL16 PRCP IGSF9B ZNF516 BICC1 EXOC7 LHX9 C1orf115 CMBL EGFLAM ELAVL3 SMG7 ABCC12 DPF3 EMX2 SYNRG OPRM1 CRLS1 ID4 ZNF286A EVC2 ANTXR2 SIX4 TGFBR3
SPOP DIAPH1 MEI1 EMP2 VAPA MTCL3 GDAP1L1 SLC5A12 COG6 GAPVD1 PDGFA PRLR CALHM5 NPAP1 STK17A DDX53 NFE2L1 PGM2L1 SERTAD4 CTU1 DHRS3 FOXE1 PAGR1 IDE STRN
GPR37L1 HIBADH C8orf33 FBXO2 GABRA1 ATG10 CFHR5 HIVEP3 FGF9 QSOX2 NDUFB5 GPR26 HHIP WSCD2 SHOX SAMHD1 SPATS2 FBXL16 SEMA3E CSNK2A1 KIF1C QPRT ACTN2 BAZ2A TBXA2R
PLPP3 DNAH10OS RDX CD84 MX2 EPHX2 ZNF551 DUSP10 PSMB5 LPP TXLNB FAM20B ONECUT3 QRSL1 ZFP1 LZIC DENND5B NEURL1B INMT SORD NAV2 GPRASP3 ATP1A3 COL4A4 ZYG11B
ATP6AP1L CPXM2 ARNT

Weak evidence from HITS-CLIP, PMID 24906430 (11):
- TNS1 (tensin 1)
- RREB1 (ras responsive element binding protein 1)
- RNF152 (ring finger protein 152)
- CPEB3 (cytoplasmic polyadenylation element binding protein 3)
- ACSM2A (acyl-CoA synthetase medium chain family member 2A)
- CD300E (CD300e molecule)
- LINS1 (lines homolog 1)
- YAE1 (YAE1 maturation factor of ABCE1)
- GRAMD1B (GRAM domain containing 1B)
- CFAP97D1 (CFAP97 domain containing 1)
- ASAH2 (N-acylsphingosine amidohydrolase 2)

Weak evidence from HITS-CLIP, PMID 27418678 (5):
- METAP1 (methionyl aminopeptidase 1)
- ZBTB20 (zinc finger and BTB domain containing 20)
- ANKS4B (ankyrin repeat and sterile alpha motif domain containing 4B)
- ARHGEF9 (Cdc42 guanine nucleotide exchange factor 9)
- MRPS23 (mitochondrial ribosomal protein S23)

Weak evidence from PAR-CLIP, PMID 20371350 (2):
ZNF708, LARP1

Weak evidence from PAR-CLIP, PMID 21572407 (7):
- MC2R (melanocortin 2 receptor)
- RPS15A (ribosomal protein S15a)
- AKT1 (AKT serine/threonine kinase 1)
- ZNF662 (zinc finger protein 662)
- SH3PXD2A (SH3 and PX domains 2A)
- FRMD3 (FERM domain containing 3)
- MTA3 (metastasis associated 1 family member 3)

Weak evidence from PAR-CLIP, PMID 22012620 (6):
IGF1R, GRIN2B, IL5RA, MDM2, PEX5L, MYD88

Weak evidence from PAR-CLIP, PMID 22100165 (2):
- ARL15 (ARF like GTPase 15)
- SIX1 (SIX homeobox 1)

Weak evidence from PAR-CLIP, PMID 23446348 (3):
- GPATCH11 (G-patch domain containing 11)
- MAPK1 (mitogen-activated protein kinase 1)
- TMCO1 (transmembrane and coiled-coil domains 1)

Weak evidence from PAR-CLIP, PMID 23592263 (1):
- PANK1 (pantothenate kinase 1)

Weak evidence from PAR-CLIP, PMID 26701625 (8):
- CLU (clusterin)
- DDR2 (discoidin domain receptor tyrosine kinase 2)
- HDGF (heparin binding growth factor)
- HLA-C (major histocompatibility complex, class I, C)
- MEPCE (methylphosphate capping enzyme)
- NPLOC4 (NPL4 homolog, ubiquitin recognition factor)
- PEAK1 (pseudopodium enriched atypical kinase 1)
- SGTA (small glutamine rich tetratricopeptide repeat co-chaperone alpha)

Weak evidence from PAR-CLIP, PMID 27292025 (1):
- CCDC170 (coiled-coil domain containing 170)
